Curated chemical-gene interactions, Comparative Toxicogenomics Database
Organism: Homo sapiens

The compound results in increased activity of protein:
- PPARA, PPARG (PMID 15273253)

The compound results in increased expression of mRNA:
- FABP4 (PMID 15273253)

The compound binds to protein:
- PPARA (PMID 10403814)

Interactions in context:
- the compound binds to and results in increased activity of PPARA protein (PMID 11139385, 9836514)
- the compound binds to and results in increased activity of PPARG protein (PMID 11139385, 9836514)

Compound: 5-((2,4-dioxo-5-thiazolidinyl)methyl)-2-methoxy-N-((4-(trifluoromethyl)phenyl)methyl)benzamide (MeSH C116017)
